Monocarboxylate transporter 4 (gene SLC16A3, UniProt O15427, HMDBP01109, locus 17q25); also called MCT 3, MCT 4, Monocarboxylate transporter 3, Solute carrier family 16 member 3

Organism: Homo sapiens
Type: transporter
Location: Cell membrane; Multi-pass membrane protein
General function: Involved in transmembrane transport
Specific function: Proton-linked monocarboxylate transporter. Catalyzes the rapid transport across the plasma membrane of many monocarboxylates such as lactate, pyruvate, branched-chain oxo acids derived from leucine, valine and isoleucine, and the ketone bodies acetoacetate, beta-hydroxybutyrate and acetate
Domains: MFS_1 (PF07690)

Associated metabolites:
Pyruvic acid (PMID 16213084, 11101640); 4-Hydroxybutyric acid (PMID 11101640); D-Lactic acid (PMID 11101640); alpha-Ketoisovaleric acid (PMID 11101640); Glyoxylic acid (PMID 11101640)

Gene Ontology:
Component: membrane part; cell part; intrinsic to membrane; integral to membrane
Function: secondary active monocarboxylate transmembrane transporter activity; monocarboxylic acid transmembrane transporter activity; carboxylic acid transmembrane transporter activity; organic acid transmembrane transporter activity; substrate-specific transmembrane transporter activity; transmembrane transporter activity; transporter activity
Process: establishment of localization; transport; transmembrane transport; organic anion transport; ion transport; anion transport

References:
PMID 14702039, PMID 15489334, PMID 18669648, PMID 18691976, PMID 17081983, PMID 9425115